Equation: deoxyhumulone + dimethylallyl diphosphate = lupulone + diphosphate + H(+)
Left side:
- deoxyhumulone: CHEBI:134345; formula C21H30O4, charge 0; SMILES CC(C)=CCc1c(O)c(CC=C(C)C)c(O)c(C(=O)CC(C)C)c1O
- dimethylallyl diphosphate [prenyl diphosphate(3−)]: CHEBI:57623; formula C5H9O7P2, charge -3; SMILES CC(C)=CCOP(=O)([O-])OP(=O)([O-])[O-]
Right side:
- lupulone [lupulone(1−)]: CHEBI:134343; formula C26H37O4, charge -1; SMILES CC(C)=CCC1=C(O)C(CC=C(C)C)(CC=C(C)C)C(=O)C(C(=O)CC(C)C)=C1[O-]
- diphosphate [diphosphate(3−)]: CHEBI:33019; formula HO7P2, charge -3; SMILES O=P([O-])([O-])OP(=O)([O-])O
- H(+) [hydron]: CHEBI:15378; formula H, charge 1; SMILES [H+]
Reaction SMILES (left to right): CC(C)=CCC1=C(O)C(CC=C(C)C)=C(O)C(C(=O)CC(C)C)=C1O.CC(C)=CCOP(=O)([O-])OP(=O)([O-])[O-]>>CC(C)=CCC1=C(O)C(CC=C(C)C)(CC=C(C)C)C(=O)C(C(=O)CC(C)C)=C1[O-].O=P([O-])([O-])OP(=O)([O-])O.[H+]
Status: approved, chemically balanced.
Specific form of: a 2-acyl-4,6-diprenylphloroglucinol + dimethylallyl diphosphate = a 2-acyl-4,6,6-triprenylphloroglucinol + diphosphate (RHEA:51760)

Literature: PMID:25564559

Enzyme classification: EC 2.5.1.137, 2-acyl-4-prenylphloroglucinol 6-prenyltransferase
Cross-references: MetaCyc RXN-18441
Rhea entry RHEA:51804.
